L-arginine degradation via AST pathway in Chromobacterium violaceum (strain ATCC 12472 / DSM 30191 / JCM 1249 / CCUG 213 / NBRC 12614 / NCIMB 9131 / NCTC 9757 / MK)

Class: Amino-acid degradation

Sub-pathway: L-glutamate and succinate from L-arginine
Step 2 of 5: N-succinylarginine dihydrolase, gene astB (CV_1500), UniProt Q7NXX6, EC 3.5.3.23
  N(2)-succinyl-L-arginine + 2 H2O + 2 H(+) = N(2)-succinyl-L-ornithine + 2 NH4(+) + CO2 [RHEA:19533]
  Evidence for the pathway: by sequence model
Step 4 of 5: N-succinylglutamate 5-semialdehyde dehydrogenase, gene astD (CV_1499), UniProt Q7NXX7, EC 1.2.1.71
  N-succinyl-L-glutamate 5-semialdehyde + NAD(+) + H2O = N-succinyl-L-glutamate + NADH + 2 H(+) [RHEA:10812]
  Evidence for the pathway: by sequence model
Step 5 of 5: Succinylglutamate desuccinylase, gene astE (CV_2877), UniProt Q7NU26, EC 3.5.1.96
  N-succinyl-L-glutamate + H2O = L-glutamate + succinate [RHEA:15169]
  Cofactors: Zn(2+)
  Evidence for the pathway: by sequence model
